Sco-GEM: Urea cycle/amino group metabolism
Organism: Streptomyces coelicolor A3(2)
1 reaction and 2 genes.
The model file names no subsystems; reactions are grouped by the subsystem or pathway that their identifiers have in BiGG, VMH, KEGG or MetaCyc, so a group may be only a fragment of its pathway.

1. spermine synthase, EC 2.5.1.16
   S-Adenosylmethioninamine + Spermidine → 5-Methylthioadenosine + H+ + Spermine  (cytoplasm)
   Genes: SCH10.33c or SCC24.26c

Genes: SCH10.33c, SCC24.26c